Organism: Homo sapiens

Complexes listed under this subunit:
1. PAS complex: [this subunit] x5, FIG4, PIKFYVE [ComplexPortal, SIGNOR, hu.MAP2; PMID 33098764, 14755292, 18950639; PDB:7K1Y]

Subunit: VAC14